geosmin biosynthesis

Organisms with evidence: Myxococcus xanthus, Stigmatella aurantiaca, Streptomyces coelicolor
Source: MetaCyc
The source copy stores no step order; order and directions below are inferred from shared metabolites.

Identifier: PWY-5950
Pathway class: Sesquiterpenoid Biosynthesis
Expected taxonomic range: Myxococcales; Marchantiophyta; Fungi; Cyanobacteriota; Streptomycetaceae
References: PMID 7227551, 15237639, 15960521, 16787064, 17873868, 18095692, 16096689, 18095691, 3150540, 11314247, 6820045, 1814277

Summary:
Geosmin is the substrate that gives fresh moist soil its typical "earthy" smell. When present in water, wine or fish, it conveyes an undesirable muddy flavor. The human taste buds are very sensitive to geosmin, and can detect a concentration as small as 0.7 ppb (parts per billion). Geosmin was first isolated from actinomycetes [Gerber65].

Geosmin is produced by a number of microorganisms, including most Streptomyces strains [PMID 7227551] and several species of cyanobacteria [PMID 6820045, 1814277, 11314247, 15237639], myxobacteria [PMID 15960521], fungi [PMID 3150540, 16096689] and liverworts [Spörle91]. It has been suggested that the distinctive smell of geosmin enables camels to find water in the desert. In return, the animals aid the bacteria by spreading their spores [Simons03].

As is the case of many other secondary metabolites, geosmin is synthesized from (2E,6E)-farnesyl diphosphate (FPP). In Streptomyces coelicolor a single enzyme, geosmin synthase / octalin synthase / germacradienol synthase, catalyzes all steps required. It is a bifunctional enzyme, with its N-terminal domain responsible for converting (2E,6E)-farnesyl diphosphate to (1E,4S,5E,7R)-germacra-1(10),5-dien-11-ol, and the C-terminal domain catalyzing the transformation of (1E,4S,5E,7R)-germacra-1(10),5-dien-11-ol to (-)-geosmin, in a process that generates acetone [PMID 16787064, 17873868, 18095691]. Both steps require Mg2+.

Reactions in order:
1. (2E,6E)-farnesyl diphosphate + H2O => (1E,4S,5E,7R)-germacra-1(10),5-dien-11-ol + diphosphate (EC 4.2.3.22; RXN-8648)
   enzyme: germacradienol synthase [Streptomyces coelicolor], encoded by cyc2 (SCO6073); activated by Mg2+ (allosteric)
2. (1E,4S,5E,7R)-germacra-1(10),5-dien-11-ol => (8S,9S,10S)-8,10-dimethyl-1-octalin + acetone (EC 4.1.99.16; RXN-9475)
   enzyme: octalin synthase [Streptomyces coelicolor], encoded by cyc2 (SCO6073)
3. (8S,9S,10S)-8,10-dimethyl-1-octalin + H2O => (-)-geosmin (EC 4.1.99.16; RXN-9476)
   enzyme: geosmin synthase [Streptomyces coelicolor], encoded by cyc2 (SCO6073); activated by Mg2+ (allosteric)

Genes (1): cyc2
